Terpenoid biosynthesis in Stachybotrys bisbyi (Hyalostachybotrys bisbyi)

Class: Secondary metabolite biosynthesis

Member: Non-reducing polyketide synthase stbA, gene stbA, UniProt A0A193PS74, EC 2.3.1.-
  3 malonyl-CoA + acetyl-CoA + 2 H(+) => orsellinate + 3 CO2 + 4 CoA [RHEA:62972] PMID:26972702
  Evidence for the pathway: experimental (PMID:26972702)
Member: Adenylate-forming reductase stbB, gene stbB, UniProt A0A193PS46, EC 1.2.1.-
  ilicicolinate B + AH2 + ATP => ilicicolin B + A + AMP + diphosphate [RHEA:63080] PMID:26972702
  Evidence for the pathway: experimental (PMID:26972702)
Member: Prenyltransferase stbC, gene stbC, UniProt A0A193PS58, EC 2.5.1.-
  orsellinate + (2E,6E)-farnesyl diphosphate => ilicicolinate B + diphosphate [RHEA:63012] PMID:26972702
  Location: Membrane; Multi-pass membrane protein
  Function: Prenyltransferase; part of the cluster that mediates the biosynthesis of LL-Z1272-beta, also known as ilicicolin B, a prenylated aryl-aldehyde produced by several fungi and that serves as a key pathway intermediate for many fungal meroterpenoids (PubMed:26972702). The first step in the pathway is performed by the non-reducing polyketide synthase stbA that produces orsellinic acid by condensing acetyl-CoA with 3 malonyl-CoA units (PubMed:26972702). The prenyltransferase stbC then prenylates orsenilic acid into grifolic acid (PubMed:26972702). Finally, grifolic acid is reduced to ilicicolin B by the NRPS-like protein stbB (PubMed:26972702).
  Evidence for the pathway: experimental (PMID:26972702)
